Proteins of acute-phase signalling at stage II compared with stage I in non-responders to autologous chondrocyte implantation (ACI)
Two independent proteomic approaches provide a comprehensive analysis of the synovial fluid proteome response to Autologous Chondrocyte Implantation. Charlotte H. Hulme, et al. Arthritis Res Ther. 2018;20:87. PMC5932832, F3

Proteins of acute-phase signalling at stage II compared with stage I in non-responders to autologous chondrocyte implantation (ACI). Several synovial fluid proteins that are downstream of acute-phase response signalling were differentially abundant between stages I and II of ACI. Proteins edged in purple, orange and blue were identified using isobaric tagging for relative and absolute quantitation (iTRAQ) nano LC-MS/MS, label-free quantitation (LF) LC-MS/MS or both techniques, respectively. (Adapted from Ingenuity Pathway Analysis.)

Candidate Homo sapiens genes, from OCR of the figure and alias matching: OSM, CFB, AGT, FN1, LBP, CRP, APOH, AHSG, HRG, FGG, HAMP, APCS, PLG, FGA, FGB, MBL2, F2, CORT, AMBP, HPX
